Possible Caenorhabditis elegans genes, matched automatically to the figure's text: rpm-1, dlk-1, mlk-1, mkk-4, mek-1, pmk-3, kgb-1, mak-2, cebp-1

Caption: Two MAPK pathways promoting axon regeneration in Caenorhabditis elegans. Injury signals including Ca2+ influx trigger activation of DLK-1 and the DLK-1–MKK-4–PMK-3 pathway. In parallel to the DLK-1 pathway, the MLK-1–MEK-1–KGB-1 pathway is also activated. Whilst DLK-1 can activate both MKK-4 and MEK-1, MLK-1 can only activate MEK-1. CEBP-1, CCAAT/enhancer-binding protein 1; DLK-1, dual leucine zipper kinase 1; JNK, c-Jun amino-terminal kinase; MAPK, mitogen activated protein kinase; MAP2K, mitogen-activated protein kinase kinase; MAP3K, mitogen-activated protein kinase kinase kinase; MKK-4, MAP kinase kinase 4; RPM-1, regulator of presynaptic morphology 1.
Paper: The DLK signalling pathway—a double-edged sword in neural development and regeneration. Andrea Tedeschi, et al. EMBO Rep. 2013 Jul;14(7):605-614. PMC3701236, F2
Pathway figure: Two MAPK pathways promoting axon regeneration in Caenorhabditis elegans
